Automatic matches of the figure's words to Homo sapiens gene names (unchecked): BTK, ACR, APP

Caption: PI3K-AKT signaling pathway in Huh7 cells treated with FO. Expression changes of target genes are mapped by colors: red color marks increased genes; green color marks decreased genes.
Paper: N-trans-Feruloyloctopamine Wakes Up BBC3, DDIT3, CDKN1A, and NOXA Signals to Accelerate HCC Cell Apoptosis. Bin Ma, et al. Anal Cell Pathol (Amst). 2021;2021:1560307. PMC8166497, F4
Pathway figure: N-trans-Feruloyloctopamine Wakes Up BBC3, DDIT3, CDKN1A, and NOXA Signals to Accelerate HCC Cell Apoptosis
